Isolation, Biosynthesis, and Biological Activity of Polycyclic Xanthones From Actinomycetes
Isolation, Biosynthesis, and Biological Activity of Polycyclic Xanthones From Actinomycetes. Hui-Qing Yu, et al. Front Microbiol. 2022;13:922089. PMC9327801, F9

The biosynthesis of xantholipin (37). (A) The gene cluster (xan) of compound 37; (B) the proposed biosynthetic pathway of compound 37; (C) the possible enzymatic mechanism of the multifunctional monooxygenase XanO4.

Text mining of the figure suggests these Homo sapiens genes: SI, C3, C2
Text mining of the figure suggests these Mus musculus genes: ci, oh, C3, C2
